TSLP: pathway-derived functional interactions
Reactome functional interaction network. Organism: Homo sapiens.

TSLP is functionally linked, without direction, to [same complex, shared input] CRLF2, IL7R, STAT3.